Gene- and RNAi-Activated Scaffolds for Bone Tissue Engineering: Current Progress and Future Directions
Gene- and RNAi-Activated Scaffolds for Bone Tissue Engineering: Current Progress and Future Directions. Noah Z. Laird, et al. Adv Drug Deliv Rev. ;174:613-627. PMC8217358, F1

Schematic of BMP signalling that leads to osteogenic differentiation. BMPs induce Smad-dependent and non-Smad-dependent signaling. In the Smad-dependent pathway, Smad (1, 5, or 8) is phosphorylated, complexes with Smad 4, then translocates to the nucleus where co-factors are recruited (including Runx2) for the regulation of osteogenic gene expression. In the non-Smad-dependent pathway, TAK1 recruits TAB1 to stimulate activation of MKK3/6 which in turn activates p38α/β. p38α/β phosphorylates Runx2, Dlx5, and Osx, all of which regulate osteogenic gene expression. BMP: Bone morphogenetic protein; BMPR: BMP receptor.

Candidate Homo sapiens genes, from OCR of the figure and alias matching: SMAD5, SMAD1, MOG, RUNX2, TAB1, DLX5
Candidate Mus musculus genes, from OCR of the figure and alias matching: Smad5, Smad1, Mog, Runx2, Smad4, Tab1, Dlx5
